Curated chemical-gene interactions, Comparative Toxicogenomics Database
Organism: Rattus norvegicus

Interactions in context:
- [Reserpine results in decreased abundance of the compound] promotes the reaction [Benzo(a)pyrene results in increased expression of and results in increased activity of CYP1A2 protein] (PMID 16510159)
- [Reserpine results in decreased abundance of the compound] promotes the reaction [Benzo(a)pyrene results in increased expression of CYP1A2 mRNA] (PMID 16510159)
- EDN1 protein results in increased chemical synthesis of and results in increased abundance of the compound (PMID 11911850)
- the compound affects the phosphorylation of and affects the activity of LIPE protein (PMID 3420405)

Effects on cell and tissue processes:
- the compound results in increased lipid catabolic process, in Intra-Abdominal Fat (PMID 12906939)
- the compound results in increased lipid catabolic process, in Epididymis, Adipose Tissue (PMID 16835395)
- Dexamethasone inhibits the reaction [the compound results in increased lipid catabolic process], in Epididymis, Adipose Tissue (PMID 16835395)
- Dexamethasone promotes the reaction [the compound results in increased lipid catabolic process], in Intra-Abdominal Fat (PMID 12906939)
- Progesterone inhibits the reaction [Dexamethasone promotes the reaction [the compound results in increased lipid catabolic process]], in Intra-Abdominal Fat (PMID 12906939)
- Testosterone promotes the reaction [the compound results in increased lipid catabolic process], in Adipocytes, Cells, Cultured (PMID 1846106)
- Atenolol inhibits the reaction [the compound results in increased regulation of heart rate], in Heart (PMID 10556671)
- the compound results in increased regulation of heart rate, in Heart (PMID 10556671)

Compound: Catecholamines (MeSH D002395)
